Bordbar2011_TissueSpecific-Myocyte_MetablicNetwork (BioModels MODEL1111070002): Cholesterol Biosynthesis
Organism: Homo sapiens
1 reaction and 2 genes.

1. Lathosterol oxidase
   5alpha-Cholesta-7,24-dien-3beta-ol + H+ + NADPH + O2 => 7-Dehydrodesmosterol + 2 H2O + NADP+  (endoplasmic_reticulum)
   Genes: NM_006918.3 or NM_001024956.1